# FadR regulon

Organism: Colwellia psychrerythraea 34H
Source: RegPrecise 3
Regulator type: Transcription factor
Regulation mode: repressor (activator)
Size: 4 genes in 3 operons
Method: comparative genomics reconstruction; positions are relative to the first gene's start codon

Regulated operons:
Operon fadI-fadJ
  Site: AAGAGGTCAGACCTCTT at -55 (score 5.6)
  fadI (CPS_3157): FadI component of anaerobic fatty acid oxidation complex
  fadJ (CPS_3156): FadJ component of anaerobic fatty acid oxidation complex
Operon fadH
  Site: AACTGGTACGACCAATA at -30 (score 4.7)
  fadH (CPS_0925): 2,4-dienoyl-CoA reductase [NADPH] (EC 1.3.1.34)
Operon acdB
  Site: TAGTGGTATGACCAGTG at -70 (score 4.6)
  acdB (CPS_2263): Acyl-CoA dehydrogenase (EC 1.3.99.3)

Biological process: Fatty acid degradation
Effector: Palmitoyl-CoA; Oleoyl-CoA
Regulator family: GntR/Others
Regulator locus tag: CPS_3488
Regulog: FadR - Alteromonadales
